MNXR148569: ATP:1-O-alkyl-sn-glycerol 3-phosphotransferase

Reaction: ATP + a 1-O-alkyl-sn-glycerol = ADP + 1-Alkyl-sn-glycero-3-phosphate
Not balanced or not checked.
EC numbers: 2.7.1.93 (alkylglycerol kinase)

The same reaction in each source database:
- ModelSEED rxn06601 (ATP:1-O-alkyl-sn-glycerol 3-phosphotransferase; R04126): ATP + 1-Alkyl-sn-glycerol = ADP + H+ + 1-Alkyl-sn-glycero-3-phosphate
